A compound

Properties:
Formula: C53H79CoN11O14P(R1)(R2)

This compound is Cobamide.
KEGG compound C00210

Comment:
Generic compound in reaction hierarchy
Cobamide coenzyme (R1 = adenosyl group, R2 = dimethylbenzimidazolyl group)
Methylcobalamin (R1 = CH3, R2 = dimethylbenzimidazolyl group)
Co-Methyl-5-hydroxybenzimidazolylcobamide (R1 = CH3, R2 = 5-hydroxybenzimidazolyl group)

Cross-references:
CAS: 14709-02-5
PubChem: 3510
ChEBI: 23341 3796
